7-nitroindazole
Danio rerio, Comparative Toxicogenomics Database, MeSH C080122

Effects on cell and tissue processes:
- 7-nitroindazole inhibits the reaction [1-Methyl-4-phenyl-1,2,3,6-tetrahydropyridine results in increased cell death], in Diencephalon, Dopaminergic Neurons (PMID 23062100)
